MNXR120262: aureobasidin A synthetase

Reaction: S-adenosyl-L-homocysteine (MNXM1102167) + diphosphate (MNXM11) + an R-Hmp-MeVal-Phe-MePhe-Pro-alle-MeVal-[acp] (MNXM148187) + 2 H(+) (MNXM1) + AMP (MNXM728294) = S-adenosyl-L-methionine (MNXM1363767) + an R-2-hydroxy-3-methylpentanoate-methylvaline-phenylalanine-methylphenylalanine-proline-allo-isoleucyl-[acp] (MNXM148186) + L-valine (MNXM199) + ATP (MNXM3)
Mass and charge balanced.
Compounds:
- S-adenosyl-L-homocysteine (MNXM1102167; chebi:57856), C14H20N6O5S, charge 0, SMILES NC1=NC=NC2=C1N=CN2[C@@H]1O[C@H](CSCC[C@H]([NH3+])C(=O)[O-])[C@@H](O)[C@H]1O
- diphosphate (MNXM11; chebi:33019), HO7P2, charge -3, SMILES [H]OP(=O)([O-])OP(=O)([O-])[O-]
- an R-Hmp-MeVal-Phe-MePhe-Pro-alle-MeVal-[acp] (MNXM148187; metacycM:CPD-17922), C62H95N9O16PS*2, charge -1, SMILES [*]N[C@@H](COP(=O)([O-])OCC(C)(C)[C@@H](O)C(=O)NCCC(=O)NCCSC(=O)[C@H](C(C)C)N(C)C(=O)[C@@H](NC(=O)[C@@H]1CCCN1C(=O)[C@H](CC1=CC=CC=C1)N(C)C(=O)[C@H](CC1=CC=CC=C1)NC(=O)[C@H](C(C)C)N(C)C(=O)C(O)[C@@H](C)CC)[C@H](C)CC)C([*])=O
- H(+) (MNXM1; mnx:PROTON), H, charge 1, SMILES [H+]
- AMP (MNXM728294; chebi:456215), C10H12N5O7P, charge -2, SMILES NC1=NC=NC2=C1N=CN2[C@@H]1O[C@H](COP(=O)([O-])[O-])[C@@H](O)[C@H]1O
- S-adenosyl-L-methionine (MNXM1363767; chebi:59789), C15H23N6O5S, charge 1, SMILES C[S+](CC[C@H]([NH3+])C(=O)[O-])C[C@H]1O[C@@H](N2C=NC3=C2N=CN=C3N)[C@H](O)[C@@H]1O
- an R-2-hydroxy-3-methylpentanoate-methylvaline-phenylalanine-methylphenylalanine-proline-allo-isoleucyl-[acp] (MNXM148186; metacycM:CPD-17921), C56H84N8O15PS*2, charge -1, SMILES [*]N[C@@H](COP(=O)([O-])OCC(C)(C)[C@@H](O)C(=O)NCCC(=O)NCCSC(=O)[C@@H](NC(=O)[C@@H]1CCCN1C(=O)[C@H](CC1=CC=CC=C1)N(C)C(=O)[C@H](CC1=CC=CC=C1)NC(=O)[C@H](C(C)C)N(C)C(=O)C(O)[C@@H](C)CC)[C@H](C)CC)C([*])=O
- L-valine (MNXM199; chebi:57762), C5H11NO2, charge 0, SMILES CC(C)[C@H]([NH3+])C(=O)[O-]
- ATP (MNXM3; chebi:30616), C10H12N5O13P3, charge -4, SMILES NC1=NC=NC2=C1N=CN2[C@@H]1O[C@H](COP(=O)([O-])OP(=O)([O-])OP(=O)([O-])[O-])[C@@H](O)[C@H]1O
EC numbers: 6.3.2

The same reaction in each source database:
- MetaCyc RXN-16643 (aureobasidin A synthetase): S-adenosyl-L-methionine + an R-2-hydroxy-3-methylpentanoate-methylvaline-phenylalanine-methylphenylalanine-proline-allo-isoleucyl-[acp] + ATP + L-valine => an R-Hmp-MeVal-Phe-MePhe-Pro-alle-MeVal-[acp] + AMP + diphosphate + 2 H+ + S-adenosyl-L-homocysteine
- ModelSEED rxn44912 (aureobasidin A synthetase): ATP + S-Adenosyl-L-methionine + L-Valine + CPD-17921 = PPi + AMP + S-Adenosyl-homocysteine + 3 H+ + CPD-17922
